Reaction: 10 (2Z,6E,10E)-geranylgeranyl diphosphate (MNXM1102546) + 165 isopentenyl diphosphate (MNXM83) = Dehydrodolichol diphosphate, human uterine homolog (MNXM11315) + 165 diphosphate (MNXM11)
Not balanced or not checked.
Compounds:
- (2Z,6E,10E)-geranylgeranyl diphosphate (MNXM1102546; chebi:62639), C20H33O7P2, charge -3, SMILES CC(C)=CCC/C(C)=C/CC/C(C)=C/CC/C(C)=C\COP(=O)([O-])OP(=O)([O-])[O-]
- isopentenyl diphosphate (MNXM83; chebi:128769), C5H9O7P2, charge -3, SMILES C=C(C)CCOP(=O)([O-])OP(=O)([O-])[O-]
- Dehydrodolichol diphosphate, human uterine homolog (MNXM11315; biggM:dedoldp_U), C25H44O7P2, charge 0, SMILES CC(C)=CCC/C(C)=C/CCC(C)=CCC/C(C)=C\CC/C(C)=C\COP(=O)(O)OP(=O)(O)O
- diphosphate (MNXM11; chebi:33019), HO7P2, charge -3, SMILES [H]OP(=O)([O-])OP(=O)([O-])[O-]

The same reaction in each source database:
- BiGG: 16.5 Diphosphate + 0.1 Dehydrodolichol diphosphate, human uterine homolog = 16.5 Isopentenyl diphosphate + Trans,trans,cis-Geranylgeranyl diphosphate

Names: Geranylgeranyltransferase (uterus)

Source identifiers: BiGG GGT_U
MetaNetX MNXR143128
